Regulon: AgaR regulon
Species: Citrobacter koseri ATCC BAA-895
Database: RegPrecise 3
Biological process: N-acetylgalactosamine utilization
Effector: N-acetylgalactosamine-6-phosphate; Galactosamine-6-phosphate
Regulator family: DeoR
Regulator locus tag: CKO_04529
Regulog: AgaR - Enterobacteriales
Regulator type: Transcription factor
Regulation mode: repressor
Size: 9 genes in 3 operons
Method: comparative genomics reconstruction; positions are relative to the first gene's start codon

Regulated operons:
Operon agaR
  Site: GAAATGAAACGAAAG at -35 (score -1.1)
  agaR (CKO_04529): Transcriptional repressor of N-acetylgalactosamine utilization, DeoR family
Operon agaS-agaY
  Sites: CTTTCTTTTTCTTTC at -252 (score 5.3); TTTTCGTTTTATTTC at -150 (score 5.7); CTTTCGATTTCTTTT at -119 (score 5.4)
  agaS (CKO_04536): Galactosamine-6-phosphate isomerase (EC 5.3.1.-)
  agaY (CKO_04537): Tagatose-1,6-bisphosphate aldolase (EC 4.1.2.-)
Operon agaZ-agaV-agaW-agaE-agaF-agaA
  Sites: CTTTCGTTTCATTTC at -247 (score 5.9); CTTTCATTATGTTTC at -152 (score 5.4); CTTTCGTTTTATTTT at -108 (score 5.9)
  agaZ (CKO_04530): Tagatose-6-phosphate kinase (EC 2.7.1.144)
  agaV (CKO_04531): PTS system, N-acetylgalactosamine-specific IIB component (EC 2.7.1.69)
  agaW (CKO_04532): PTS system, N-acetylgalactosamine-specific IIC component (EC 2.7.1.69)
  agaE (CKO_04533): PTS system, N-acetylgalactosamine-specific IID component (EC 2.7.1.69)
  agaF (CKO_04534): PTS system, N-acetylgalactosamine- and galactosamine-specific IIA component (EC 2.7.1.69)
  agaA (CKO_04535): N-acetylgalactosamine-6-phosphate deacetylase (EC 3.5.1.25)
